# CBO1205 - Clostridia-1

Organism: Clostridia-1
Source: RegPrecise 3
Regulator type: Transcription factor
Genomes: Clostridium tetani E88 (6 genes); Clostridium botulinum A str. ATCC 3502 (3 genes)
Most common sites: TATACTTAGTTATATTAGTAACTAACCAAT, TATAGTTAGTTATACATGTAACTAACCAAC, TATAGTTAGTCATATAAGTAATTAACCAAC

Regulated gene orthologs, most conserved first:
- CBO1205 (Transcriptional regulator, GntR family): 2 of 2 genomes (CTC01687, CBO1205)
- lp_2743 (ABC-type multidrug transport system, ATPase component): 2 of 2 genomes (CTC01685, CBO1206)
- lp_2744 (ABC-type multidrug transport system, permease component): 2 of 2 genomes (CTC01397, CBO1207)

Biological process: Multidrug efflux; Macrolides efflux
Regulator family: GntR/Others
